Signed pathway graph from NCI-PID. Organism: Homo sapiens.

- IL18/IL18R activates or gives rise to (+) NF kappa B1 p50/RelA; STAT4 (dimer)
- IL18/IL18R activates transcription of (+) NOS2; CCR5; GADD45B; GADD45G
- natural killer cell activation activates or gives rise to (+) STAT4 (dimer)
- natural killer cell activation activates transcription of (+) GZMA; GZMB
- CD8-positive alpha-beta T cell lineage commitment activates transcription of (+) EOMES
- Calcineurin A alpha-beta B1 represses transcription of (-) FOS
- HLX activates or gives rise to (+) STAT4 (dimer)
- MKK3-MKK6 activates or gives rise to (+) MKK3-MKK6-active
- T-helper 1 cell lineage commitment activates or gives rise to (+) STAT6
- TCR/CD3/MHC I/CD8 activates transcription of (+) EOMES
- TCR/CD3/MHC II/CD4 activates transcription of (+) FOS
- regulation of dendritic cell antigen processing and presentation activates or gives rise to (+) NF kappa B2 p52/RelB
- IL12/IL12R/TYK2/JAK2 is a complex of NOS2, IL4, IL1B, natural killer cell activation, IL12Rbeta2/JAK2, IL12Rbeta1/TYK2, IL12
- IL12/IL12R/TYK2/JAK2 activates or gives rise to (+) STAT6; NF kappa B2 p52/RelB; STAT4 (dimer); LCK
- IL12/IL12R/TYK2/JAK2 activates transcription of (+) GZMA; GZMB; NOS2; FASLG; CCL4; TBX21; CCR5; IL1R1; FOS; GADD45B; GADD45G; CCL3
- IL12/IL12R/TYK2/JAK2 represses transcription of (-) EOMES
- GADD45G activates or gives rise to (+) MKK3-MKK6-active
- GADD45B activates or gives rise to (+) MKK3-MKK6-active
- MKK3-MKK6-active activates or gives rise to (+) MAPK14
- MAPK14 activates or gives rise to (+) STAT4 (dimer); ATF2
- MAPK14 activates transcription of (+) RAB7A
- RAB7A promotes (+) lysosomal transport (process)
- STAT1 (dimer) is a complex of IFNG, T-helper 1 cell differentiation, MAPK14, IL2/IL2R, IL12/IL12R/TYK2/JAK2, CD8-positive alpha-beta T cell lineage commitment, STAT1
- STAT3 (dimer) is a complex of MAPK14, IL2/IL2R, CD8-positive alpha-beta T cell lineage commitment, FRAP1, IL12/IL12R/TYK2/JAK2, STAT3
- IL12/IL12R/TYK2/JAK2/SPHK2 is a complex of SPHK2, IL12/IL12R/TYK2/JAK2
- STAT4 (dimer) is a complex of RIPK2, IL12/IL12R/TYK2/JAK2, IL12/IL12R/TYK2/JAK2/SPHK2, STAT4
- STAT4 (dimer) activates or gives rise to (+) NF kappa B1 p50/RelA; STAT4 (dimer)
- STAT4 (dimer) promotes (+) T cell proliferation (process); proteasomal ubiquitin-dependent protein catabolic process (process)
- IL12/IL12R/TYK2/JAK2/SOCS1 is a complex of SOCS1, IL12/IL12R/TYK2/JAK2
- IL12/IL12R/TYK2/JAK2/SOCS1 suppresses (-) T cell proliferation (process); natural killer cell mediated cytotoxicity (process)
- STAT5A (dimer) is a complex of IFNG, IL12/IL12R/TYK2/JAK2, T-helper 1 cell differentiation, STAT5A

Genes (35): ATF2, CCL3, CCL4, CCR5, CD4, EOMES, FASLG, FOS, GADD45B, GADD45G, GZMA, GZMB, HLX, IFNG, IL18, IL1B, IL1R1, IL2, IL4, JAK2, LCK, MAPK14, MTOR, NOS2, RAB7A, RIPK2, SOCS1, SPHK2, STAT1, STAT3, STAT4, STAT5A, STAT6, TBX21, TYK2

Pathway: IL12-mediated signaling events